Ketotifen H1-Antihistamine Blood Vessel Constriction Action Pathway (SMP0174991, PW176678)

Organism: Homo sapiens
Category: Metabolite Pathway / Drug Action

Summary:
Ketotifen is an H1-antihistamine. H1-antihistamines interfere with the agonist action of histamine at the H1 receptor and are administered to attenuate inflammatory process in order to treat conditions such as allergic rhinitis, allergic conjunctivitis, and urticaria. H1-antihistamines act on H1 receptors in T-cells to inhibit the immune response, in blood vessels to constrict dilated blood vessels, and in smooth muscles of lungs and intestines to relax those muscles. Allergies causes blood vessel dilation which causes swelling (edema) and fluid leakage. Ketotifen inhibits the H1 histamine receptor on blood vessel endothelial cells. This normally activates the Gq signalling cascade which activates phospholipase C which catalyzes the production of Inositol 1,4,5-trisphosphate (IP3) and Diacylglycerol (DAG). Because of the inhibition, IP3 doesn't activate the release of calcium from the sarcoplasmic reticulum, and DAG doesn't activate the release of calcium into the cytosol of the endothelial cell. This causes a low concentration of calcium in the cytosol, and it, therefore, cannot bind to calmodulin. Calcium bound calmodulin is required for the activation of the calmodulin-binding domain of nitric oxide synthase. The inhibition of nitric oxide synthesis prevents the activation of myosin light chain phosphatase. This causes an accumulation of myosin light chain-phosphate which causes the muscle to contract and the blood vessel to constrict, decreasing the swelling and fluid leakage from the blood vessels caused by allergens.

Proteins:
Protein kinase C alpha type (PRKCA, P17252); Histamine H1 receptor (HRH1, P35367); Nitric oxide synthase, endothelial (NOS3, P29474); Voltage-dependent P/Q-type calcium channel subunit alpha-1A (CACNA1A, O00555); Voltage-dependent L-type calcium channel subunit beta-1 (CACNB1, Q02641); Voltage-dependent calcium channel subunit alpha-2/delta-2 (CACNA2D2, Q9NY47); Inositol 1,4,5-trisphosphate receptor type 1 (ITPR1, Q14643); Myosin light chain 3 (MYL3, P08590); Calmodulin-1 (CALM1, P0DP23); Myosin light chain kinase, smooth muscle (MYLK, Q15746); Phospholipase; Calmodulin

Genes in the diagram:
GNAQ, PLCB1, PPP1CB

Compounds and other labels in the diagram:
Activation; Calcium; Citrulline; diacylglycerol; FAD; Flavin Mononucleotide; Histamine; Hydrogen Ion; Inhibition; Inositol 1,4,5-trisphosphate; Ketotifen; L-Arginine; Magnesium; Manganese; NADP; NADPH; Nitric oxide; Oxygen; Phosphatidylinositol 4,5-bisphosphate; Protein; Tetrahydrobiopterin; Water

References:
PMID 22035879, PMID 7913608, PMID 2174351, PMID 11752352, PMID 2890562, PMID 6701456, PMID 1678430, PMID 4074605, PMID 6449094, PMID 29126136, PMID 6385987, PMID 7925473, PMID 12508121, PMID 3417683, PMID 3357795, PMID 2789520, PMID 11118617